insulin-like growth factor-binding protein 1
KEGG ortholog K23578
Symbol: IGFBP1

Functional classification:
- KEGG Orthology (KO) > Brite Hierarchies > Protein families: genetic information processing > Membrane trafficking
- Membrane trafficking > Endocytosis > Others > Insulin-like growth factor-binding proteins

Genes in model organisms:
- Homo sapiens (human): IGFBP1
- Mus musculus (house mouse): Igfbp1
- Rattus norvegicus (rat): Igfbp1
- Danio rerio (zebrafish): igfbp1a, igfbp1b

Cross-references:
- GO: 0005520

References:
- Brinkman A et al. Isolation and characterization of a cDNA encoding the low molecular weight insulin-like growth factor binding protein (IBP-1). EMBO J 7:2417-23 (1988) PMID:2461294
